A biochemical reaction

Equation:
Pyridoxal + Oxygen + H2O <=> 4-Pyridoxate + Hydrogen peroxide

Compounds:
  H2O (C00001, H2O)
  Oxygen (C00007, O2)
  Hydrogen peroxide (C00027, H2O2)
  Pyridoxal (C00250, C8H9NO3)
  4-Pyridoxate (C00847, C8H9NO4)

Substrate-product pairs:
  Pyridoxal / 4-Pyridoxate (RC00075)
  Oxygen / Hydrogen peroxide (RC02755)

Pathways:
  Vitamin B6 metabolism (map00750)
  Metabolic pathways (map01100)
  Microbial metabolism in diverse environments (map01120)

Name of this reaction: pyridoxal:oxygen 4-oxidoreductase
KEGG reaction R01709

Enzymes:
  aldehyde oxidase (EC 1.2.3.1)
  pyridoxal oxidase (EC 1.2.3.8)

Orthologs:
  aldehyde oxidase (AOX, K00157): human AOX1

Cross-references:
  RHEA: 23727
